Organism: Yersinia pseudotuberculosis serotype IB (strain PB1/+)

Sub-pathway: spermidine from putrescine
Step 1 of 1: Polyamine aminopropyltransferase, gene speE (YPTS_0751), UniProt B2K4I2, EC 2.5.1.16
  S-adenosyl 3-(methylsulfanyl)propylamine + putrescine = S-methyl-5'-thioadenosine + spermidine + H(+) [RHEA:12721]
  Location: Cytoplasm
  Function: Catalyzes the irreversible transfer of a propylamine group from the amino donor S-adenosylmethioninamine (decarboxy-AdoMet) to putrescine (1,4-diaminobutane) to yield spermidine.
  Evidence for the pathway: by sequence model

Pathway: spermidine biosynthesis (amine and polyamine biosynthesis) in Yersinia pseudotuberculosis serotype IB (strain PB1/+).
